A lipid-related gene of Mus musculus (LIPID MAPS Proteome Database).

Similarity: Contains PI3K/PI4K domain.
Similarity: Contains PIK helical domain.
GO function: 1-phosphatidylinositol-3-kinase activity (IBA); 1-phosphatidylinositol-4-phosphate 3-kinase activity (IBA); ATP binding (IEA); phosphatidylinositol-4,5-bisphosphate 3-kinase activity (IBA)
GO process: negative regulation of fibroblast apoptotic process (IDA); phosphatidylinositol-3-phosphate biosynthetic process (IBA); phosphatidylinositol-mediated signaling (IEA); protein phosphorylation (IDA)
GO component: phosphatidylinositol 3-kinase complex (IBA); plasma membrane (IBA)
Domains: Armadillo-type fold; C2 domain; Phosphatidylinositol 3-/4-kinase, catalytic domain; Phosphatidylinositol 3-kinase Ras-binding (PI3K RBD) domain; Phosphatidylinositol 3-kinase adaptor-binding (PI3K ABD) domain; Phosphatidylinositol 3-kinase, C2 domain; Phosphatidylinositol 3/4-kinase, conserved site; Phosphatidylinositol Kinase; Phosphoinositide 3-kinase, accessory (PIK) domain; Protein kinase-like domain; Ubiquitin-related domain

Name of this entry: Pik3cg, phosphoinositide-3-kinase, catalytic, gamma polypeptide (Mus musculus).